MNXR132698: glutathione transferase

Reaction: glutathione + RX = hypoxanthine + R-S-Glutathione
Not balanced or not checked.
Compounds:
- glutathione (MNXM490899; chebi:57925), C10H16N3O6S, charge -1, SMILES [NH3+][C@@H](CCC(=O)N[C@@H](CS)C(=O)NCC(=O)[O-])C(=O)[O-]
- RX (MNXM729698; sabiorkM:5531)
- hypoxanthine (MNXM732487; chebi:17368), C5H4N4O, charge 0, SMILES O=C1NC=NC2=C1NC=N2
- R-S-Glutathione (MNXM734336; sabiorkM:6139), C10H16N3O6S*, charge 0, SMILES [*]SCC(NC(=O)CCC(N)C(=O)O)C(=O)NCC(=O)O
EC numbers: 2.5.1.18 (glutathione transferase); 2.5.1.75 (tRNA dimethylallyltransferase)

The same reaction in each source database:
- SABIO-RK 3310: Reduced glutathione + RX = HX + R-S-Glutathione
